Complement pathways
The tumour microenvironment links complement system dysregulation and hypoxic signalling﻿. Monica M Olcina, et al. Br J Radiol. 2019 Jan;92(1093):20180069. PMC6435069, Figure 1

Overview of the complement pathways. The classical pathway is initiated by recognition of immune complexes while the lectin pathway is initiated by recognition of carbohydrates or glycans on the pathogen’s surface, resulting in the convergence of the two pathways with cleavage of C2 and C4 to generate C2a, C2b, C4a and C4b. C2a and C4a remain soluble to act as inflammatory mediators while C2b and C4b form the C3 convertase C4b2b. C3 is then cleaved by C4b2b to generate anaphylatoxin C3a and C3b. C3b can serve as an opsonin, or, upon binding with the C3 convertase, forms the C5 convertase C4b2b3b. C5 is then cleaved producing C5a and C5b. C5a is another potent inflammatory mediator while C5b initiates MAC formation and results in cytolytic activity. The alternative pathway can be initiated by (a) spontaneous hydrolysis of soluble C3 producing C3(H2O), or (b) non-covalent binding of properdin to the target membrane. C3(H2O) binds with Factor B and Factor D which cleaves Factor B into Ba and Bb. C3(H2O) and Bb form one of the alternative pathway C3 convertases. Properdin binds with C3b and Factor B, cleaving Factor B to produce the other alternative pathway C3 convertase C3bBb. C3 cleavage is amplified in the alternative pathway and accounts for approximately 70% of complement activity. The C3 convertase C3bBb binds with another C3b fragment forming the alternative pathway C5 convertase C3bBb3b.– MAC, membrane attack complex.

Text mining of the figure suggests these Homo sapiens genes: C3, C2, C4B, C5, CS, C7, C4A
